Complex: AKAP13-MAP2K3-MAP3K20-MAPK14-PKN1 complex
Species: Homo sapiens
Database: CORUM
Description: Silencing of AKAP13 expression specifically reduces alpha1-adrenergic-receptor-mediated MAPK14 (p38alpha) activation without affecting receptor-mediated activation of other MAPK pathways.
Functions: MAPK cascade
Cell line: HEK293 cells
Purification: coimmunoprecipitation
Reference: PMID 21224381

Subunits (5):
- AKAP13 (A-kinase anchoring protein 13): A-kinase anchor protein 13
- MAP2K3 (mitogen-activated protein kinase kinase 3): Dual specificity mitogen-activated protein kinase kinase 3
- MAP3K20 (mitogen-activated protein kinase kinase kinase 20): Mitogen-activated protein kinase kinase kinase 20
- MAPK14 (mitogen-activated protein kinase 14): Mitogen-activated protein kinase 14
- PKN1 (protein kinase N1): Serine/threonine-protein kinase N1
